Organism: Neisseria gonorrhoeae (strain NCCP11945)

Sub-pathway: oxaloacetate from (S)-malate (quinone route)
Step 1 of 1: Probable malate:quinone oxidoreductase, gene mqo (NGK_2261), UniProt B4RQQ5, EC 1.1.5.4
  (S)-malate + a quinone = a quinol + oxaloacetate [RHEA:46012]
  Cofactors: FAD
  Evidence for the pathway: by sequence model

Sub-pathway: succinate from succinyl-CoA (ligase route)
Step 1 of 1: Succinate--CoA ligase [ADP-forming] subunit beta, gene sucC (NGK_0887), UniProt B4RL77, EC 6.2.1.5
  succinyl-CoA + ADP + phosphate => succinate + ATP + CoA [RHEA:17661]
  succinyl-CoA + GDP + phosphate => GTP + succinate + CoA [RHEA:22120]
  Cofactors: Mg(2+)
  Evidence for the pathway: by sequence model

Pathway: tricarboxylic acid cycle (carbohydrate metabolism) in Neisseria gonorrhoeae (strain NCCP11945).
